Npl mouse PMID:37390204
Organism: Mus musculus
Type: Gene Ontology causal activity model

Activities in causal order:
1. activity of Npl [PMID 37390204]
   is causally upstream of or within step 2 (protein sialylation) [PMID 37390204]
2. protein sialylation
   occurs in: skeletal muscle [PMID 37390204]
3. activity of Npl [PMID 37390204]
   is causally upstream of or within step 4 (tissue regeneration) [PMID 37390204]
4. tissue regeneration
   occurs in: skeletal muscle [PMID 37390204]
5. activity of Npl [PMID 37390204]
   is causally upstream of or within muscle tissue development [PMID 37390204]
6. activity of Npl [PMID 37390204]
   is causally upstream of or within step 7 (N-acetylneuraminate metabolic process) [PMID 37390204]
7. N-acetylneuraminate metabolic process
   occurs in: skeletal muscle [PMID 37390204]
8. activity of Npl [PMID 37390204]
   is causally upstream of or within muscle contraction [PMID 37390204]
9. activity of Npl [PMID 37390204]
   is causally upstream of or within response to toxic substance [PMID 37390204]
10. activity of Npl [PMID 37390204]
   is causally upstream of or within mitochondrion organization [PMID 37390204]
11. activity of Npl [PMID 37390204]
   is causally upstream of or within glycolytic process [PMID 37390204]
12. activity of Npl [PMID 37390204]
   is causally upstream of or within step 13 (N-acetylneuraminate catabolic process) [PMID 37390204]
13. N-acetylneuraminate catabolic process
   occurs in: skeletal muscle [PMID 37390204]

Gene products: Npl